Pathway figure: The tocopherol biosynthetic pathway in Solanum lycopersicum as described in MetaCyc []
Paper: Vitamin E Content and Composition in Tomato Fruits: Beneficial Roles and Bio-Fortification. Assunta Raiola, et al. Int J Mol Sci. 2015 Dec;16(12):29250-29264. PMC4691107, F1
